Ortholog: Marseilleviridae DNA-directed RNA polymerase subunit RPB5
KEGG ortholog K26658

Functional classification
KEGG Orthology (KO) > Not Included in Pathway or Brite > Unclassified: genetic information processing > Viral proteins
